Neuroinflammatory response enabled by epm2a Drer
GO-CAM causal activity model. Organism: Danio rerio.
Gene products: epm2a

Activities:
1. activity of epm2a [mutant phenotype: PMID 35743315]
   is causally upstream of or within regulation of glycogen metabolic process [mutant phenotype: PMID 35743315]
2. activity of epm2a [mutant phenotype: PMID 35743315]
   is causally upstream of or within neuroinflammatory response [mutant phenotype: PMID 35743315]
3. activity of epm2a [mutant phenotype: PMID 35743315]
   is causally upstream of or within regulation of autophagy [mutant phenotype: PMID 35743315]